colibactin biosynthesis nonribosomal peptide synthase
KEGG ortholog K26578
Symbol: clbJ

[Pathways]
Nonribosomal peptide structures (map01054)
